Organism: Pseudomonas aeruginosa PAO1
Location: Outer Membrane Vesicle
General function: lipopolysaccharide biosynthetic process, O antigen biosynthetic process, Gram-negative-bacterium-type cell outer membrane assembly, Gram-negative-bacterium-type cell outer membrane assembly, Gram-negative-bacterium-type cell outer membrane assembly

Gene Ontology:
Component: Gram-negative-bacterium-type cell wall; periplasmic side of plasma membrane
Process: lipopolysaccharide biosynthetic process; O antigen biosynthetic process; Gram-negative-bacterium-type cell outer membrane assembly; Gram-negative-bacterium-type cell outer membrane assembly; Gram-negative-bacterium-type cell outer membrane assembly

Protein: O-antigen chain length regulator O-antigen chain length regulator Rol; Wzz (wzz, PA3160); also called rol; cld; wzz1